Organism: Escherichia coli K-12 MG1655
Source: RegulonDB 14.5
Location: 3241827-3244741, reverse strand
Promoter sequences: the transcription start is the capital letter

Genes in order:
1. uxaC (b3092): D-glucoronate/D-galacturonate isomerase
2. uxaA (b3091): D-altronate dehydratase

Transcription units:
- uxaC, uxaA, from promoter uxaCp1, start -102 from uxaC, sequence ggcgcggcctgcagcgagatttaccactttgagagtaatttttttaactacgtttattgaTctaactcacgaaaatatctt; activated by KdpE-Pasp. Weak evidence.
- uxaC, uxaA, from promoter uxaCp2 (sigma70), start -116 from uxaC, sequence gcaaggccagtactggcgcggcctgcagcgagatttaccactttgagagtaatttttttaActacgtttattgatctaact; activated by FNR, CRP-cyclic-AMP; repressed by ExuR. Weak evidence, PMID 6282811, 6309752, 783117.

Operon: uxaCA
